# KANSL2 (KAT8 regulatory NSL complex subunit 2)

Organism: Homo sapiens
Source: CollecTRI2
Regulator class: candidate transcription cofactor
Content: signed links from curated resources and from text mining of abstracts (ExTRI2); counts in brackets are statements of an increase or a decrease

Targets with no sign in the literature, given a positive sign by the database's default rules (2):
- POU5F1 (POU class 5 homeobox 1): ExTRI2; PMID 27406830
- LMNA (lamin A/C): ExTRI2; PMID 31576060
